# decavanadate
Type: inorganic

Targets:
IP3R1 [ITPR1] (antagonist, non-selective; human; μM range)
IP3R2 [ITPR2] (antagonist, non-selective; human; μM range)
IP3R3 [ITPR3] (antagonist, non-selective; human; μM range)
P2X7 [P2RX7] (antagonist, non-selective; pA2 7.4; human; pA2 = 7.4; PMID 16487507)
TRPM4 [TRPM4] (activator, agonist, non-selective; pEC50 5.7; human; PMID 15331675)